VGLL4 (vestigial like 4 (Drosophila))
Signalling relations curated in SPIKE. Organism: Homo sapiens.

Interacts with: MEF2C (IP) [PMID 16189514]